Calcium-transporting ATPase 1 (PMR1, YGL167C, UniProt P13586); also called Bypass SOD defects protein 1, Golgi Ca(2+)-ATPase

Organism: Saccharomyces cerevisiae S288C
EC: 7.2.2.10
Location: Golgi apparatus membrane; Multi-pass membrane protein
General function: Involved in nucleotide binding
Specific function: This magnesium-dependent enzyme catalyzes the hydrolysis of ATP coupled with the transport of calcium. Has a role in the secretory pathway

Metabolites:
Adenosine triphosphate; Calcium(2+); water; phosphate; ADP

Gene Ontology:
Component: cell part; membrane; membrane part; intrinsic to membrane; integral to membrane
Function: di-, tri-valent inorganic cation transmembrane transporter activity; calcium ion transmembrane transporter activity; calcium-transporting ATPase activity; hydrolase activity; substrate-specific transmembrane transporter activity; ion transmembrane transporter activity; ATPase activity, coupled to transmembrane movement of ions; ATPase activity, coupled to transmembrane movement of ions, phosphorylative mechanism; binding; hydrolase activity, acting on acid anhydrides; catalytic activity; nucleoside binding; hydrolase activity, acting on acid anhydrides, catalyzing transmembrane movement of substances; purine nucleoside binding; adenyl nucleotide binding; adenyl ribonucleotide binding; ATP binding; cation transmembrane transporter activity; transporter activity; inorganic cation transmembrane transporter activity; transmembrane transporter activity
Process: nitrogen compound metabolic process; establishment of localization; cellular nitrogen compound metabolic process; transport; nucleobase, nucleoside, nucleotide and nucleic acid metabolic process; di-, tri-valent inorganic cation transport; nucleobase, nucleoside and nucleotide metabolic process; divalent metal ion transport; nucleoside phosphate metabolic process; calcium ion transport; nucleotide metabolic process; ion transport; purine nucleotide metabolic process; purine nucleotide biosynthetic process; metabolic process; cation transport; purine nucleoside triphosphate biosynthetic process; purine ribonucleoside triphosphate biosynthetic process; ATP biosynthetic process

References:
PMID 2526682, PMID 8896267, PMID 9169869, PMID 1325384, PMID 14562106, PMID 16847258